Pathway figure: Model of cytokine-mediated rescue
Paper: Hematopoietic cytokines mediate resistance to targeted therapy in FLT3-ITD acute myeloid leukemia. Pamela J. Sung, et al. Blood Adv. 2019 Apr 9;3(7):1061-1072. PMC6457213, F7
Automatic matches of the figure's words to Homo sapiens gene names (unchecked): JAK2, PIM1, PIM2

Caption: Model of cytokine-mediated rescue. FLT3-ITD stimulates both proliferation and cell survival. FLT3 inhibitors are able to inhibit both cellular processes. Redundant survival signaling is mediated through a JAK2-STAT5-PIM pathway downstream of the GM-CSF or IL-3 receptor. Inhibition of cell survival requires blockade of both FLT3-ITD and cytokine signaling with either ruxolitinib or INCB053914. INCB053914 is a pan-PIM inhibitor; however, our data only support a physiologic role for PIM1/2 in the role of cytokine-mediated rescue of cells from FLT3 inhibition (FLT3i).
